Protoporphyrin-IX biosynthesis in Aspergillus nidulans (strain FGSC A4 / ATCC 38163 / CBS 112.46 / NRRL 194 / M139) (Emericella nidulans)

Class: Porphyrin-containing compound metabolism

Sub-pathway: 5-aminolevulinate from glycine
Step 1 of 1: 5-aminolevulinate synthase, mitochondrial, gene hemA, UniProt P38092, EC 2.3.1.37
  succinyl-CoA + glycine + H(+) = 5-aminolevulinate + CO2 + CoA [RHEA:12921]
  Cofactors: pyridoxal 5'-phosphate
  Location: Mitochondrion matrix
  Evidence for the pathway: by similarity
